Candidate Homo sapiens genes, from OCR of the figure and alias matching: SIAH2, VHL, MTOR, ATF6, XBP1, ATF4, BECN1, HIF1A, PFKFB3, PDK1

Caption: Crosstalk between hypoxia and the unfolded protein response (UPR) pathways. Hypoxia induces protein misfolding due to the lack of oxygen required for the formation of disulphide linkages, which leads to endoplasmic reticulum (ER) stress and the activation of UPR. Under basal conditions, BIP binds to PERK, IRE1α and ATF6 and prevents their activation. In response to ER stress during hypoxia, BIP dissociates from the three sensors, allowing their activation. Activated IRE1α mediates XBP1 mRNA splicing (XBP1s) that it is translocated to the nucleus and regulates the expression of genes involved in cellular maintenance pathways. Activated PERK phosphorylates eIF2α resulting in a general slowdown of protein synthesis that allows the activation of ATF4, a master transcription factor which induces the expression of target genes such as CHOP. Moreover, there is an inhibition of mTOR-dependent protein translation. Besides, HIF-1α avoids proteasome degradation promoted by prolyl-hydroxylases (PHDs) and von Hippel-Lindau (VHL) protein, which allows its nuclear translocation and the induction of genes required for adaptation to a hypoxic environment. In this context, the inhibition of PHD3 activity enables ATF4 stabilization. Furthermore, ATF4 and XBP1 upregulate the expression of the ubiquitin ligase Siah2, which in turn provokes the degradation of PHDs favoring HIF-1α expression, thus establishing another link between hypoxia and UPR pathways. Moreover, XBP1 and HIF-1α trigger a transcriptional complex that regulates the expression of genes associated with HIF-1α through the recruitment of RNA polymerase II. In addition, hypoxia-induced cell damage is counteracted by the UPR pathway through the upregulation of autophagy by ATF4 and IRE1α. Direct induction of autophagy may be also achieved by BIP-dependent activation of AMPK, which attenuates AKT-mTOR signaling.
Paper: Crosstalk Between Hypoxia and ER Stress Response: A Key Regulator of Macrophage Polarization. Paula Díaz-Bulnes, et al. Front Immunol. 2019;10:2951. PMC6961549, Figure 1
Pathway figure: Crosstalk between hypoxia and the unfolded protein response (UPR) pathways
